Text mining of the figure suggests these Homo sapiens genes: SYK, MYD88, TLR4, TAGAP, RAF1, MYO1F, IRAK1, SRC, NLRP3, IRAK4, CARD9, MALT1, BCL10, ARG1, TNF, CXCL1, CXCL2

Caption: In fungal species, fungal carbohydrates are recognized by pattern recognition receptors (PRRs), triggering immunological responses. These receptors activate C-type lectin receptors (CLRs), initiate signaling pathways, and activate the Spleen Tyrosine Kinase (SYK)–CARD9 axis, which activates MAPK and NF-κB pathways, which produce chemokines and pro-inflammatory cytokines that support the development of CD4+ T cells. While dectin-1 activates non-canonical inflammasome activation through caspase-8, NLRP3 creates an inflammasome complex that generates IL-1β. Furthermore, Dendritic Cell-Specific Intercellular adhesion molecule-3-Grabbing Non-integrin (DC-SIGN) controls TLR signaling by causing dendritic cells’ NF-κB acetylation, while NK cells use their Natural Killer Cell p30-Related Protein and Natural Killer Cell p46-Related Protein (NKp30 and NKp46) receptors to identify the fungus. Reprinted from [203], Copyright © 2023 by the author and Frontiers In Immunology/Frontiers
Paper: Role of Microbial Toxins in Neurodegenerative Diseases: Insights and Future Perspectives. Alka Ashok Singh, et al. Biomolecules. 2026 Jun;16(6). PMC13297615, F6
Pathway figure: In fungal species, fungal carbohydrates are recognized by pattern recognition receptors (PRRs), triggering immunological responses
